ISCU
Organism: Homo sapiens
Identifier: Q9H1K1
Protein name: Iron-sulfur cluster assembly enzyme ISCU

Regulation collected from pathway and interaction resources:
1. MTOR (Serine/threonine-protein kinase mTOR) activates ISCU [HPRD, PhosphoSite, SIGNOR, iPTMnet; PMID 21725060, 23508953]
2. AKT1S1+DEPTOR+MLST8+MTOR+RPTOR complex activates ISCU [SIGNOR; PMID 23508953]
3. AR (Androgen receptor) regulates transcription of ISCU [HTRIdb; PMID 20610535]
4. hsa-miR-210-3p targets the mRNA of ISCU [miRTarBase; PMID 19808020, 21801864]
5. hsa-miR-21 targets the mRNA of ISCU [miRTarBase; PMID 20480266]
6. Phosphorylation at Ser14 by DEPTOR [HPRD, PhosphoSite, SIGNOR; PMID 23508953]; MLST8 [HPRD, PhosphoSite, SIGNOR; PMID 23508953]; RPTOR [HPRD, PhosphoSite, SIGNOR; PMID 23508953]; AKT1S1 [HPRD, PhosphoSite, SIGNOR; PMID 23508953]; MTOR [HPRD, PhosphoSite, SIGNOR; PMID 23508953]
7. Binding partners, no direction known: NUP62 [HuRI, IntAct; PMID 25416956, 32296183]; SDHB [HINT, IntAct; PMID 24606901, 26749241]

Intercellular roles and location: intracellular